MNXR205849: reaction in the MetaNetX namespace

Reaction: (2Z,6E,10E)-geranylgeranyl diphosphate + 7 isopentenyl diphosphate = 7 diphosphate + all-trans-undecaprenyl diphosphate
Mass and charge balanced.
Compounds:
- (2Z,6E,10E)-geranylgeranyl diphosphate (MNXM1102546; chebi:62639), C20H33O7P2, charge -3, SMILES CC(C)=CCC/C(C)=C/CC/C(C)=C/CC/C(C)=C\COP(=O)([O-])OP(=O)([O-])[O-]
- isopentenyl diphosphate (MNXM83; chebi:128769), C5H9O7P2, charge -3, SMILES C=C(C)CCOP(=O)([O-])OP(=O)([O-])[O-]
- diphosphate (MNXM11; chebi:33019), HO7P2, charge -3, SMILES [H]OP(=O)([O-])OP(=O)([O-])[O-]
- all-trans-undecaprenyl diphosphate (MNXM1364681; chebi:57995), C55H89O7P2, charge -3, SMILES CC(C)=CCC/C(C)=C/CC/C(C)=C/CC/C(C)=C/CC/C(C)=C/CC/C(C)=C/CC/C(C)=C/CC/C(C)=C/CC/C(C)=C/CC/C(C)=C/CC/C(C)=C/COP(=O)([O-])OP(=O)([O-])[O-]

The same reaction in each source database:
- VMH IPDPUPT: 7 Isopentenyl diphosphate + trans,trans,cis-Geranylgeranyl diphosphate => 7 Diphosphate + Undecaprenyl diphosphate
